Organism: Bacillus subtilis 168
Source: SubtiWiki

Genes in order:
1. tagA (BSU_35750): UDP-N-acetyl-D-mannosamine transferase
2. tagB (BSU_35760): putative CDP-glycerol:glycerol phosphate glycerophosphotransferase

Repressed by: phoP
Sigma factor: sigA
Activated by: walR

Operon: tagA to tagB operon
